Bezafibrate
Rattus norvegicus, Comparative Toxicogenomics Database, MeSH D001629

Bezafibrate results in increased expression of mRNA:
- Cd36, Cpt1b, Dlk1, Fabp4, Ucp2 (PMID 11473052)
- Cpt1a, Pc, Pdha1 (PMID 11527545)
- Cpt2, Eci2, Suclg1 (PMID 16707586)
- Acox1, Scd (PMID 11172741)
- Crot, Cyp4a3 (PMID 17719200)
- Abcb4 (PMID 15242490)
- Cyp4a1 (PMID 19647067)
- Fabp1 (PMID 2328261)
- Nr1i3 (PMID 20208394)
- Ppara (PMID 11519881)
- Ucp3 (PMID 10933891)

Bezafibrate results in decreased expression of mRNA:
- Ins1, Pdx1, Slc2a2 (PMID 11527545)
- Rarb, Thra, Thrb (PMID 11519881)
- Pparg, Tnf (PMID 11473052)
- Apoc3 (PMID 8847480)
- Bcl2 (PMID 12704018)
- Cyp51 (PMID 17719200)
- Lep (PMID 11216866)
- Ucp3 (PMID 10403804)

Bezafibrate results in increased activity of protein:
- Fads1, Fads2, Por, Scd (PMID 7606338)
- Acox1, Scd (PMID 11172741)
- Ppara, Ppard (PMID 10585473)
- Cat (PMID 2399535)
- Crat (PMID 3421940)
- Cyp1a1 (PMID 9007043)
- Lpl (PMID 2907502)

Bezafibrate affects the expression of mRNA:
- Acss2, Cyb5r3, Cyp4b1, Dhcr7, Ehhadh, Fasn (PMID 17719200)
- Acsm3, Fabp3, Fabp4, Fabp5 (PMID 30905023)
- Ucp2 (PMID 10933891)

Bezafibrate results in decreased expression of protein:
- Acta2, Il1b, Il6, Tnf (PMID 12657956)
- Apoc3 (PMID 8847480)
- Apoe (PMID 9006809)
- Xdh (PMID 8373410)

Bezafibrate results in increased expression of protein:
- Apob (PMID 9006809)
- Fabp1 (PMID 2328261)
- Il1b (PMID 12704018)
- Ldha (PMID 8632003)
- Pcna (PMID 9007043)

Bezafibrate results in decreased activity of protein:
- Cyp7a1, Hmgcr, Soat1 (PMID 2044640)
- Gsr (PMID 17710547)
- Xdh (PMID 8373410)

Interactions in context:
- Bezafibrate inhibits the reaction [[Oleic Acid co-treated with Palmitic Acid] results in decreased expression of ACADM mRNA] (PMID 26190035)
- Bezafibrate inhibits the reaction [Streptozocin results in increased expression of ACE mRNA] (PMID 16979161)
- Bezafibrate inhibits the reaction [Streptozocin results in increased expression of ACE protein] (PMID 16979161)
- Bezafibrate inhibits the reaction [TGFB1 protein results in increased expression of ACTA2 mRNA] (PMID 18513333)
- [Bezafibrate co-treated with 3-methylglutaric acid] results in decreased expression of AKT1 protein (PMID 32169667)
- [Bezafibrate co-treated with Ethanolamine] results in decreased secretion of APOB protein alternative form (PMID 8944747)
- [Bezafibrate co-treated with Ethanolamine] results in decreased secretion of APOE protein (PMID 8944747)
- Bezafibrate inhibits the reaction [Lipopolysaccharides results in increased expression of BCL2 protein] (PMID 12704018)
- Bezafibrate inhibits the reaction [Streptozocin results in decreased activity of CAT protein] (PMID 17145126)
- Bezafibrate promotes the reaction [3-methylglutaric acid results in increased activity of CAT protein] (PMID 32169667)
- Bezafibrate inhibits the reaction [TGFB1 protein results in increased expression of COL1A1 mRNA] (PMID 18513333)
- Bezafibrate inhibits the reaction [[Oleic Acid co-treated with Palmitic Acid] results in decreased expression of CPT1A mRNA] (PMID 26190035)
- etomoxir inhibits the reaction [Bezafibrate results in increased activity of CRAT protein] (PMID 3421940)
- Bezafibrate inhibits the reaction [Streptozocin results in increased expression of CYBA mRNA] (PMID 12967931)
- Acetylcysteine promotes the reaction [Bezafibrate results in increased expression of CYP4A1 mRNA] (PMID 19647067)
- [Bezafibrate co-treated with 3-methylglutaric acid] results in increased expression of DNM1L protein (PMID 32169667)
- Bezafibrate inhibits the reaction [Streptozocin results in increased expression of EDN1 mRNA] (PMID 12967931)
- 2-tetradecylglycidic acid inhibits the reaction [Bezafibrate results in increased expression of FABP1 protein] (PMID 2328261)
- Bezafibrate inhibits the reaction [Oleic Acid binds to FABP1 protein] (PMID 2328261)
- Bezafibrate inhibits the reaction [Dietary Fats results in increased expression of FAS mRNA] (PMID 26190035)
- Bezafibrate inhibits the reaction [TGFB1 protein results in increased expression of FN1 mRNA] (PMID 18513333)
- Bezafibrate inhibits the reaction [3-methylglutaric acid results in decreased activity of G6PD protein] (PMID 32169667)
- Bezafibrate inhibits the reaction [etomoxir results in increased activity of G6PD protein] (PMID 3421940)
- Bezafibrate inhibits the reaction [Streptozocin results in decreased activity of GSR protein] (PMID 17145126)
- Bezafibrate results in decreased susceptibility to [IFNG protein co-treated with IL1B protein] (PMID 20631892)
- Bezafibrate inhibits the reaction [Aldosterone results in increased expression of IL18 mRNA] (PMID 18660453)
- Diazoxide inhibits the reaction [Bezafibrate results in decreased expression of INS1 mRNA] (PMID 11527545)
- Bezafibrate inhibits the reaction [Lipopolysaccharides results in increased expression of LEP protein] (PMID 17379010)
- Bezafibrate inhibits the reaction [Lipopolysaccharides results in decreased expression of LPL mRNA] (PMID 17379010)
- [Bezafibrate results in increased activity of LPL protein] which results in decreased abundance of Triglycerides (PMID 9006809)
- Bezafibrate results in decreased phosphorylation of and results in decreased activity of MAPK1 protein (PMID 11687581)
- Bezafibrate results in decreased phosphorylation of and results in decreased activity of MAPK3 protein (PMID 11687581)
- Bezafibrate inhibits the reaction [3-methylglutaric acid results in increased expression of MFN1 protein] (PMID 32169667)
- Bezafibrate inhibits the reaction [Streptozocin results in increased expression of NOX4 mRNA] (PMID 16979161)
- Bezafibrate inhibits the reaction [Dietary Fats results in increased expression of NR1H3 mRNA] (PMID 26190035)
- Diazoxide inhibits the reaction [Bezafibrate results in decreased expression of PDX1 mRNA] (PMID 11527545)
- Bezafibrate binds to and results in increased activity of PPARA protein (PMID 31538121)
- [Bezafibrate binds to and results in increased activity of PPARA protein] which results in decreased susceptibility to Palmitates (PMID 21209018)
- [Bezafibrate binds to and results in increased activity of PPARA protein] which results in increased abundance of Nitric Oxide (PMID 16054168)
- [Bezafibrate binds to and results in increased activity of PPARA protein] which results in increased expression of UCP2 mRNA (PMID 11341955)
- Bezafibrate inhibits the reaction [Dietary Fats results in decreased expression of PPARA protein] (PMID 26190035)
- Bezafibrate inhibits the reaction [[Oleic Acid co-treated with Palmitic Acid] results in decreased expression of PPARA mRNA] (PMID 26190035)
- Bezafibrate inhibits the reaction [[Oleic Acid co-treated with Palmitic Acid] results in decreased expression of PPARA protein] (PMID 26190035)
- Bezafibrate inhibits the reaction [Streptozocin results in decreased expression of PPARA mRNA] (PMID 12967931)
- [Bezafibrate results in increased activity of PPARA protein] which results in decreased abundance of sphingosine 1-phosphate (PMID 18024222)
- [Bezafibrate results in increased activity of PPARA protein] which results in decreased activity of SMPD2 protein (PMID 18024222)
- [Bezafibrate results in increased activity of PPARA protein] which results in increased abundance of Ceramides (PMID 18024222)
- [Bezafibrate results in increased activity of PPARA protein] which results in increased activity of SMPD1 protein (PMID 18024222)
- Bezafibrate inhibits the reaction [[Oleic Acid co-treated with Palmitic Acid] results in decreased expression of PPARB mRNA] (PMID 26190035)
- Bezafibrate inhibits the reaction [3-methylglutaric acid results in increased expression of PPARG protein] (PMID 32169667)
- Bezafibrate inhibits the reaction [Streptozocin results in decreased expression of PPARG mRNA] (PMID 12967931)
- Bezafibrate inhibits the reaction [Aldosterone results in increased activity of RELA protein] (PMID 18660453)
- [Bezafibrate co-treated with Sunflower Oil] results in increased expression of RIDA protein (PMID 16843601)
- Bezafibrate inhibits the reaction [3-methylglutaric acid results in decreased expression of SIRT1 protein] (PMID 32169667)
- Diazoxide inhibits the reaction [Bezafibrate results in decreased expression of SLC2A2 mRNA] (PMID 11527545)
- Bezafibrate inhibits the reaction [Dietary Fats results in increased expression of SREBF1 mRNA] (PMID 26190035)
- Bezafibrate affects the reaction [3-nitropropionic acid affects the expression of SYP protein] (PMID 37116597)
- Bezafibrate inhibits the reaction [TGFB1 protein results in increased expression of TGFB1 mRNA] (PMID 18513333, 18513333)
- Triiodothyronine promotes the reaction [Bezafibrate results in increased expression of UCP2 mRNA] (PMID 12588052)
- UGT2B1 protein results in increased glucuronidation of Bezafibrate (PMID 8302279)
- Bezafibrate inhibits the reaction [Streptozocin results in increased expression of VCAM1 mRNA] (PMID 16979161)
- Bezafibrate results in increased degradation of and results in decreased expression of XDH mRNA (PMID 8373410)

Effects on cell and tissue processes:
- Bezafibrate results in increased cell death, in Myoblasts, Cell Line (PMID 16239165)
- Bezafibrate inhibits the reaction [Dietary Fats results in increased cholesterol biosynthetic process], in Serum (PMID 26190035)
- Bezafibrate inhibits the reaction [[tyloxapol affects cholesterol metabolic process] which results in increased abundance of Cholesterol], in Serum (PMID 30905023)
- [Bezafibrate co-treated with 3-methylglutaric acid] results in decreased cytochrome-c oxidase activity, in Liver, Mitochondria (PMID 32169667)
- Bezafibrate inhibits the reaction [3-nitropropionic acid results in decreased cytochrome-c oxidase activity], in Corpus Striatum, Mitochondria (PMID 37116597)
- Bezafibrate inhibits the reaction [[3-nitropropionic acid affects detection of oxidative stress] which results in decreased abundance of Glutathione], in Corpus Striatum (PMID 37116597)
- Bezafibrate inhibits the reaction [[3-methylglutaric acid affects glutathione metabolic process] which results in decreased abundance of Glutathione], in Liver (PMID 32169667)
- Bezafibrate inhibits the reaction [3-nitropropionic acid results in decreased glutathione peroxidase activity], in Corpus Striatum (PMID 37116597)
- Bezafibrate inhibits the reaction [3-methylglutaric acid results in increased glutathione transferase activity], in Liver (PMID 32169667)
- Bezafibrate inhibits the reaction [[Oleic Acid co-treated with Palmitic Acid] results in increased lipid biosynthetic process], in Hepatocytes, Cells, Cultured (PMID 26190035)
- Bezafibrate inhibits the reaction [[3-methylglutaric acid results in increased lipid oxidation] which results in increased abundance of Malondialdehyde], in Liver (PMID 32169667)
- Bezafibrate results in decreased lipid oxidation, in Liver (PMID 32169667)
- [Bezafibrate results in decreased lipid oxidation] which results in decreased abundance of Malondialdehyde, in Liver (PMID 32169667)
- Bezafibrate inhibits the reaction [3-nitropropionic acid results in decreased NADH dehydrogenase (ubiquinone) activity], in Corpus Striatum, Mitochondria (PMID 37116597)
- Bezafibrate inhibits the reaction [3-nitropropionic acid results in decreased succinate dehydrogenase activity], in Corpus Striatum (PMID 37116597)
- Bezafibrate inhibits the reaction [3-methylglutaric acid results in decreased succinate dehydrogenase (ubiquinone) activity], in Liver, Mitochondria (PMID 32169667)
- Bezafibrate inhibits the reaction [3-nitropropionic acid results in decreased succinate dehydrogenase (ubiquinone) activity], in Corpus Striatum, Mitochondria (PMID 37116597)
- Bezafibrate inhibits the reaction [3-nitropropionic acid results in decreased superoxide dismutase activity], in Corpus Striatum (PMID 37116597)
- Bezafibrate promotes the reaction [3-methylglutaric acid results in increased superoxide dismutase activity], in Liver (PMID 32169667)
- Bezafibrate inhibits the reaction [Dietary Fats results in increased triglyceride biosynthetic process], in Serum (PMID 26190035)
- Bezafibrate inhibits the reaction [[Oleic Acid co-treated with Palmitic Acid] results in increased triglyceride biosynthetic process], in Hepatocytes, Cells, Cultured (PMID 26190035)
- Bezafibrate inhibits the reaction [[tyloxapol affects triglyceride metabolic process] which results in increased abundance of Triglycerides], in Serum (PMID 30905023)
